An enzyme class
Reactions measured:
- S-Adenosyl-L-methionine <-> CO2 + S-Adenosylmethioninamine
- L-Lysine <-> CO2 + Cadaverine

EC 4.1.1.50, adenosylmethionine decarboxylase (SABIO-RK enzyme)
Other names: S-adenosyl-L-methionine carboxy-lyase [(5-deoxy-5-adenosyl)(3-aminopropyl)methylsulfonium-salt-forming]; S-adenosylmethionine decarboxylase; S-adenosyl-L-methionine decarboxylase; S-adenosyl-L-methionine carboxy-lyase
Class: Lyases > Carbon-carbon lyases > carboxy-lyases